N,N-dimethylarginine
Gallus gallus, Comparative Toxicogenomics Database, MeSH C018524

Effects on cell and tissue processes:
- [Thiram affects amino acid metabolic process] which results in decreased abundance of N,N-dimethylarginine, in Heart (PMID 36288636)
